clocinnamox
Homo sapiens, Comparative Toxicogenomics Database, MeSH C076806

Interactions in context:
- [clocinnamox binds to and results in decreased activity of OPRM1 protein] which affects the localization of Guanosine 5'-O-(3-Thiotriphosphate) (PMID 11413242)
- [clocinnamox binds to and results in decreased activity of OPRM1 protein] which results in increased expression of Cyclic AMP (PMID 11413242)
